LRP1-mediated AB clearance pathways
The low-density lipoprotein receptor-related protein 1 and amyloid-β clearance in Alzheimer’s disease. Takahisa Kanekiyo, et al. Front Aging Neurosci. 2014;6:93. PMC4033011, F1

LRP1-mediated Aβ clearance pathways. Aβ is predominantly generated in neurons and secreted into ISF. Proteolytic degradation by endopeptidases (e.g., neprilysin, insulin-degrading enzyme) comprises a major Aβ clearance pathway. Cellular Aβ clearance also plays a critical role in eliminating Aβ from the brain, where LRP1 significantly regulates its endocytosis and subsequent lysosomal degradation. LRP1 is expressed in several different brain cell types, including neurons, astrocytes, microglia, endothelial cells, and vascular mural cells (vascular smooth muscle cells and pericytes). In brain parenchyma, neurons, astrocytes, and microglia can take up and degrade Aβ mainly in lysosomes. ISF is drained along the cerebrovasculature, where Aβ is degraded by vascular cells. A portion of Aβ may be transported out of the brain through the BBB. Disturbances of these pathways induce Aβ accumulation and deposition as amyloid plaques in brain parenchyma, perivascular regions as CAA and sometimes also inside neurons and intraneuronal Aβ.

Candidate Homo sapiens genes, from OCR of the figure and alias matching: LRP1
